# TRPC1
Organism: Homo sapiens
Identifier: P48995
Protein name: Short transient receptor potential channel 1

Regulation collected from pathway and interaction resources:
- STIM1 (Stromal interaction molecule 1) activates TRPC1 [HINT, IntAct, TRIP; PMID 19897728, 21408196, 16870612, 16906149, 17224452, 17892531, 18249094, 18326500, 18430726, 18644792, 18802022, 19332490, 20194530, 20488539, 22446186, 22592407, 23034388, 23395841, 23686296, 24464579, 25013939]
- TRPC3 (Short transient receptor potential channel 3) activates TRPC1 [BioGRID, HPRD, TRIP; PMID 10199829, 9215637, 12032305, 10882720, 12857742, 15834157, 15972814, 17486119, 18215135, 19260825, 19502552, 21996795, 24613381]
- TRPC4 (Short transient receptor potential channel 4) activates TRPC1 [HPRD, Lit-BM-17, TRIP; PMID 12032305, 12857742, 11301024, 12377790, 16270640, 16418302, 16818374, 17416589, 17892531, 19307462, 19812031, 22144671, 22534489]
- ITPR2 (Inositol 1,4,5-trisphosphate-gated calcium channel ITPR2) activates TRPC1 [HPRD, TRIP; PMID 10970773, 11336651, 12196544, 15121806, 16870612, 16905188, 17681754, 18068335, 18191041, 18249094, 23228564]
- CAV1 (Caveolin-1) activates TRPC1 [DIP, HINT, HPRD, IntAct, Lit-BM-17, TRIP; PMID 19897728, 12732636, 10980191, 19052258, 14551243, 16822931, 18430726, 19351713]
- PKD2 (Polycystin-2) activates TRPC1 [HINT, HPRD, IntAct, Lit-BM-17, TRIP; PMID 10097141, 25114176, 14530267, 18323855, 19193631, 19850920, 20682256]
- TRPC5 (Short transient receptor potential channel 5) activates TRPC1 [HPRD, Lit-BM-17, TRIP; PMID 11301024, 12032305, 12857742, 12377790, 16270640, 18356201, 21968068]
- TRPV4 (Transient receptor potential cation channel subfamily V member 4) activates TRPC1 [TRIP; PMID 20093626, 20705915, 21871867, 25114176, 25139746]
- CALM1 (Calmodulin-1) inhibits TRPC1 [TRIP; PMID 11290752, 11983166, 12601176]
- CALM2 (Calmodulin-2) inhibits TRPC1 [TRIP; PMID 11290752, 11983166, 12601176]
- CALM3 (Calmodulin-3) inhibits TRPC1 [TRIP; PMID 11290752, 11983166, 12601176]
- MDFI (MyoD family inhibitor) inhibits TRPC1 [HPRD, TRIP; PMID 14530267, 23770672]
- BMPR2 (Bone morphogenetic protein receptor type-2) acts on TRPC1 [HPRD, PhosphoPoint; PMID 15188402]
- DRD2 (Dopamine receptor D2) activates TRPC1 [TRIP; PMID 18261457]
- GRM1 (Metabotropic glutamate receptor 1) activates TRPC1 [KEGG, TRIP; PMID 14614461]
- MARCKS (Myristoylated alanine-rich C-kinase substrate) inhibits TRPC1 [TRIP; PMID 24022404]
- PRKCD (Protein kinase C delta type) activates TRPC1 [SIGNOR; PMID 32627185]
- PRKG1 (cGMP-dependent protein kinase 1) acts on TRPC1 [PhosphoSite; PMID 25139746]
- Signalling regulators without a cited paper, each activates TRPC1: BDNF [Wang]
- Signalling regulators without a cited paper, each inhibits TRPC1: HNF4A [Wang]
- NFKB1 complex induces transcription of TRPC1 [ExTRI, TRRUST; PMID 12855710, 16709572, 17289052]
- NFKB1+NFKB2 complex induces transcription of TRPC1 [ExTRI, TRRUST; PMID 12855710, 16709572, 17289052]
- NFKB1+REL complex induces transcription of TRPC1 [ExTRI, TRRUST; PMID 12855710, 16709572, 17289052]
- NFKB1+RELA complex induces transcription of TRPC1 [ExTRI, TRRUST; PMID 12855710, 16709572, 17289052]
- NFKB1+RELB complex induces transcription of TRPC1 [ExTRI, TRRUST; PMID 12855710, 16709572, 17289052]
- NFKB2 complex induces transcription of TRPC1 [ExTRI, TRRUST; PMID 12855710, 16709572, 17289052]
- NFKB2+REL complex induces transcription of TRPC1 [ExTRI, TRRUST; PMID 12855710, 16709572, 17289052]
- NFKB2+RELA complex induces transcription of TRPC1 [ExTRI, TRRUST; PMID 12855710, 16709572, 17289052]
- NFKB2+RELB complex induces transcription of TRPC1 [ExTRI, TRRUST; PMID 12855710, 16709572, 17289052]
- REL complex induces transcription of TRPC1 [ExTRI, TRRUST; PMID 12855710, 16709572, 17289052]
- RELA complex induces transcription of TRPC1 [ExTRI, TRRUST; PMID 12855710, 16709572, 17289052]
- RELA+RELB complex induces transcription of TRPC1 [ExTRI, TRRUST; PMID 12855710, 16709572, 17289052]
- RELB complex induces transcription of TRPC1 [ExTRI, TRRUST; PMID 12855710, 16709572, 17289052]
- REL+RELA complex induces transcription of TRPC1 [ExTRI, TRRUST; PMID 12855710, 16709572, 17289052]
- REL+RELB complex induces transcription of TRPC1 [ExTRI, TRRUST; PMID 12855710, 16709572, 17289052]
- EPAS1 (Endothelial PAS domain-containing protein 1) regulates transcription of TRPC1 [PAZAR; PMID 20061373]
- NFKB1 (Nuclear factor NF-kappa-B p105 subunit) induces transcription of TRPC1 [TRRUST, DoRothEA confidence D; PMID 16709572]
- RELA (Transcription factor p65) induces transcription of TRPC1 [TRRUST, DoRothEA confidence D; PMID 16709572]
- Transcription factors without a cited paper, each regulates transcription of TRPC1: MITF [ARACNe-GTEx, KEGG, PAZAR, DoRothEA confidence D]
- Phosphorylation at Ser206 by PRKG1 [PhosphoSite]
- Phosphorylation at Thr347 by PRKG1 [PhosphoSite]
- Binding partners, no direction known: HOMER1 [HPRD, TRIP; PMID 14505576, 16905188, 22506990]; ITPR3 [HPRD, TRIP; PMID 10980191, 11290752, 14505576, 15654973, 19052258]; MX1 [HPRD, SPIKE, TRIP; PMID 15757897, 17145710]; RHOA [HPRD, TRIP; PMID 12766172]; RYR1 [TRIP, Wang; PMID 18215135]

Intercellular roles and location: intracellular, ion channel, peripheral, plasma membrane, receptor, transmembrane, transporter